Cadmium Chloride (part 10 of 32)
Mus musculus, Comparative Toxicogenomics Database, MeSH D019256

- [Cadmium Chloride results in increased abundance of Cadmium] which results in decreased expression of FOXP1 mRNA (PMID 37236586)
- [Cadmium Chloride results in increased abundance of Cadmium] which results in decreased expression of FOXP4 mRNA (PMID 37236586)
- [Cadmium Chloride results in increased abundance of Cadmium] which results in decreased expression of FPGS mRNA (PMID 37236586)
- [Cadmium Chloride results in increased abundance of Cadmium] which results in decreased expression of FRAS1 mRNA (PMID 37325564)
- [Cadmium Chloride results in increased abundance of Cadmium] which results in increased expression of FRAS1 mRNA (PMID 37236586)
- [Cadmium Chloride results in increased abundance of Cadmium] which results in decreased expression of FRAT1 mRNA (PMID 37236586)
- [Cadmium Chloride results in increased abundance of Cadmium] which results in decreased expression of FREM2 mRNA (PMID 37325564)
- [Tetradecanoylphorbol Acetate co-treated with [Cadmium Chloride results in increased abundance of Cadmium]] affects the expression of FRMD3 mRNA (PMID 31904401)
- [Cadmium Chloride results in increased abundance of Cadmium] which results in increased expression of FRMD4B mRNA (PMID 37236586)
- [Cadmium Chloride results in increased abundance of Cadmium] which results in decreased expression of FRMD6 mRNA (PMID 37236586)
- [Cadmium Chloride results in increased abundance of Cadmium] which results in decreased expression of FSAF1 mRNA (PMID 37236586)
- [Cadmium Chloride results in increased abundance of Cadmium] which results in increased expression of FSCN1 mRNA (PMID 37236586)
- [Cadmium Chloride results in increased abundance of Cadmium] which results in increased expression of FSHB protein (PMID 28119612)
- cyanidin-3-O-beta-glucopyranoside inhibits the reaction [Cadmium Chloride results in increased secretion of FSHB protein] (PMID 31014900)
- Polydeoxyribonucleotides inhibits the reaction [[Cadmium Chloride results in increased abundance of Cadmium] which results in increased expression of FSHB protein] (PMID 28119612)
- cyanidin-3-O-beta-glucopyranoside inhibits the reaction [Cadmium Chloride results in decreased expression of FSHR mRNA] (PMID 31014900)
- [Cadmium Chloride results in increased abundance of Cadmium] which results in decreased expression of FST mRNA (PMID 37236586)
- [Methylnitronitrosoguanidine co-treated with Cadmium Chloride] results in decreased expression of FSTL1 mRNA (PMID 19840844)
- [Cadmium Chloride results in increased abundance of Cadmium] which results in increased expression of FSTL3 mRNA (PMID 37325564)
- [Tetradecanoylphorbol Acetate co-treated with [Cadmium Chloride results in increased abundance of Cadmium]] affects the expression of FSTL4 mRNA (PMID 31904401)
- [Cadmium Chloride results in increased abundance of Cadmium] which results in increased expression of FTCD mRNA (PMID 37236586)
- [Cadmium Chloride results in increased abundance of Cadmium] which results in increased expression of FTL1 mRNA (PMID 37236586)
- [Cadmium Chloride results in increased abundance of Cadmium] which results in decreased expression of FTO mRNA (PMID 37236586)
- [Cadmium Chloride results in increased abundance of Cadmium] which results in decreased expression of FTO protein (PMID 37236586)
- [Cadmium Chloride results in increased abundance of Cadmium] which results in increased expression of FTSJ3 mRNA (PMID 37325564)
- [Cadmium Chloride results in increased abundance of Cadmium] which results in increased expression of FUBP1 mRNA (PMID 37236586)
- [Cadmium Chloride results in increased abundance of Cadmium] which results in decreased expression of FUNDC1 mRNA (PMID 37236586)
- [Cadmium Chloride results in increased abundance of Cadmium] which results in increased expression of FUT1 mRNA (PMID 28111341)
- [Cadmium Chloride results in increased abundance of Cadmium] which results in increased expression of FUT9 mRNA (PMID 37236586)
- [Cadmium Chloride results in increased abundance of Cadmium] which affects the expression of FXYD1 mRNA (PMID 37236586)
- [Tetradecanoylphorbol Acetate co-treated with [Cadmium Chloride results in increased abundance of Cadmium]] affects the expression of FXYD6 mRNA (PMID 31904401)
- [Cadmium Chloride results in increased abundance of Cadmium] which results in increased expression of FYCO1 mRNA (PMID 28111341)
- [Cadmium Chloride results in increased abundance of Cadmium] which results in increased expression of FYN mRNA (PMID 37236586)
- [Cadmium Chloride results in increased abundance of Cadmium] which results in decreased expression of FYTTD1 mRNA (PMID 37236586)
- [Cadmium Chloride results in increased abundance of Cadmium] which results in decreased expression of FZD1 mRNA (PMID 37236586)
- [Cadmium Chloride results in increased abundance of Cadmium] which results in decreased expression of G0S2 mRNA (PMID 37236586)
- [Cadmium Chloride results in increased abundance of Cadmium] which results in decreased expression of G3BP2 mRNA (PMID 37236586)
- [Cadmium Chloride co-treated with methylmercuric chloride] results in increased expression of G6PC1 mRNA (PMID 27814245)
- [Cadmium Chloride results in increased abundance of Cadmium] which results in decreased expression of G6PC1 mRNA (PMID 37236586)
- Ascorbic Acid inhibits the reaction [Cadmium Chloride results in decreased activity of G6PD protein] (PMID 18548748)
- Taurine inhibits the reaction [Cadmium Chloride results in decreased activity of G6PD protein] (PMID 18548748, 18561905)
- [Cadmium Chloride results in increased abundance of Cadmium] which results in increased expression of GAA mRNA (PMID 37236586)
- [Cadmium Chloride results in increased abundance of Cadmium] which results in increased expression of GAB1 mRNA (PMID 37236586)
- [Cadmium Chloride results in increased abundance of Cadmium] which results in decreased expression of GABPA mRNA (PMID 37236586)
- [Cadmium Chloride results in increased abundance of Cadmium] which results in decreased expression of GABPB1 mRNA (PMID 37236586)
- [Cadmium Chloride results in increased abundance of Cadmium] which affects the expression of GABPB2 mRNA (PMID 28111341)
- [Cadmium Chloride results in increased abundance of Cadmium] which results in decreased expression of GABRR2 mRNA (PMID 37325564)
- [Cadmium Chloride results in increased abundance of Cadmium] which results in increased expression of GADD45 mRNA (PMID 31614173)
- [Cadmium Chloride results in increased abundance of Cadmium] which results in increased expression of GADD45GIP1 mRNA (PMID 37236586)
- [Cadmium Chloride results in increased abundance of Cadmium] which results in decreased expression of GAK mRNA (PMID 28111341)
- [Cadmium Chloride results in increased abundance of Cadmium] which results in decreased expression of GAL mRNA (PMID 37325564)
- [Cadmium Chloride results in increased abundance of Cadmium] which results in increased expression of GAL3ST1 mRNA (PMID 37236586)
- [Cadmium Chloride results in increased abundance of Cadmium] which results in increased expression of GALC mRNA (PMID 37325564)
- [Cadmium Chloride results in increased abundance of Cadmium] which results in increased expression of GALK1 mRNA (PMID 37236586)
- [Cadmium Chloride results in increased abundance of Cadmium] which results in decreased expression of GALK2 mRNA (PMID 28111341)
- [Cadmium Chloride results in increased abundance of Cadmium] which results in increased expression of GALNT10 mRNA (PMID 28111341)
- [Cadmium Chloride results in increased abundance of Cadmium] which results in increased expression of GALNT14 mRNA (PMID 37325564)
- [Cadmium Chloride results in increased abundance of Cadmium] which results in increased expression of GALNT3 mRNA (PMID 37325564)
- [Cadmium Chloride results in increased abundance of Cadmium] which results in increased expression of GALR2 mRNA (PMID 28111341)
- [Cadmium Chloride results in increased abundance of Cadmium] which results in decreased expression of GAN mRNA (PMID 37236586)
- [Cadmium Chloride results in increased abundance of Cadmium] which results in increased expression of GAP43 mRNA (PMID 36114956)
- [Cadmium Chloride results in increased abundance of Cadmium] which affects the expression of GAPDH mRNA (PMID 28111341)
- [Cadmium Chloride results in increased abundance of Cadmium] which results in increased expression of GAPDH mRNA (PMID 32917723, 37236586)
- [Cadmium Chloride results in increased abundance of Cadmium] which results in decreased expression of GAREM1 mRNA (PMID 37236586)
- [Cadmium Chloride results in increased abundance of Cadmium] which results in decreased expression of GARIN2 mRNA (PMID 28111341)
- [Cadmium Chloride results in increased abundance of Cadmium] which results in decreased expression of GAS1 mRNA (PMID 37325564)
- [Cadmium Chloride results in increased abundance of Cadmium] which results in increased expression of GAS2 mRNA (PMID 37236586)
- [Tetradecanoylphorbol Acetate co-treated with [Cadmium Chloride results in increased abundance of Cadmium]] affects the expression of GAS6 mRNA (PMID 31904401)
- [Cadmium Chloride results in increased abundance of Cadmium] which results in increased expression of GASK1A mRNA (PMID 37236586)
- [Cadmium Chloride results in increased abundance of Cadmium] which results in increased expression of GASK1B mRNA (PMID 37236586)
- [Cadmium Chloride results in increased abundance of Cadmium] which results in increased expression of GATAD2A mRNA (PMID 37236586)
- [Tetradecanoylphorbol Acetate co-treated with [Cadmium Chloride results in increased abundance of Cadmium]] affects the expression of GATD1 mRNA (PMID 31904401)
- [Cadmium Chloride results in increased abundance of Cadmium] which results in increased expression of GATD3A mRNA (PMID 37236586)
- [Cadmium Chloride results in increased abundance of Cadmium] which results in increased expression of GATM mRNA (PMID 37325564)
- [Cadmium Chloride results in increased abundance of Cadmium] which results in decreased expression of GBA2 mRNA (PMID 37236586)
- [Cadmium Chloride results in increased abundance of Cadmium] which results in increased expression of GBGT1 mRNA (PMID 37236586)
- [Cadmium Chloride results in increased abundance of Cadmium] which results in increased expression of GBP11 mRNA (PMID 37236586)
- [Cadmium Chloride results in increased abundance of Cadmium] which results in decreased expression of GBP2 mRNA (PMID 37325564)
- [Cadmium Chloride results in increased abundance of Cadmium] which results in increased expression of GBP2 mRNA (PMID 37236586)
- [Cadmium Chloride results in increased abundance of Cadmium] which results in increased expression of GBP5 mRNA (PMID 37236586)
- [Cadmium Chloride results in increased abundance of Cadmium] which results in increased expression of GBP7 mRNA (PMID 37236586)
- [Cadmium Chloride results in increased abundance of Cadmium] which results in increased expression of GBP8 mRNA (PMID 37236586)
- [Cadmium Chloride results in increased abundance of Cadmium] which results in increased expression of GCAT mRNA (PMID 37236586)
- [Cadmium Chloride results in increased abundance of Cadmium] which results in decreased expression of GCC2 mRNA (PMID 37236586)
- [Cadmium Chloride results in increased abundance of Cadmium] which results in increased expression of GCDH mRNA (PMID 28111341)
- [Cadmium Chloride results in increased abundance of Cadmium] which results in increased expression of GCGR mRNA (PMID 37236586)
- [Cadmium Chloride results in increased abundance of Cadmium] which results in increased expression of GCH1 mRNA (PMID 37236586)
- [Cadmium Chloride results in increased abundance of Cadmium] which results in increased expression of GCHFR mRNA (PMID 37325564)
- [Cadmium Chloride results in increased abundance of Cadmium] which affects the expression of GCK mRNA (PMID 37236586)
- [Cadmium Chloride results in increased abundance of Cadmium] which results in increased expression of GCK mRNA (PMID 38382403)
- [Cadmium Chloride results in increased abundance of Cadmium] which results in increased expression of GCLC mRNA (PMID 33398418)
- [Cadmium Chloride results in increased abundance of Cadmium] which results in increased expression of GCLC protein (PMID 33398418)
- Curcumin inhibits the reaction [Cadmium Chloride results in decreased expression of GCLC mRNA] (PMID 31650475)
- Curcumin inhibits the reaction [Cadmium Chloride results in decreased expression of GCLC protein] (PMID 31650475)
- [NFE2L2 co-treated with Cadmium Chloride] results in increased expression of GCLC mRNA (PMID 39938575)
- NFE2L2 protein affects the reaction [[Cadmium Chloride results in increased abundance of Cadmium] which results in increased expression of GCLC protein] (PMID 33398418)
- [Cadmium Chloride results in increased abundance of Cadmium] which results in increased expression of GCLM mRNA (PMID 33398418)
- [Cadmium Chloride results in increased abundance of Cadmium] which results in increased expression of GCLM protein (PMID 33398418)
- NFE2L2 gene mutant form inhibits the reaction [Cadmium Chloride results in increased expression of GCLM protein] (PMID 26827822)
- NFE2L2 protein affects the reaction [[Cadmium Chloride results in increased abundance of Cadmium] which results in increased expression of GCLM protein] (PMID 33398418)
- [Cadmium Chloride results in increased abundance of Cadmium] which results in increased expression of GCN1 mRNA (PMID 37236586)
- [Cadmium Chloride results in increased abundance of Cadmium] which results in increased expression of GCNT2 mRNA (PMID 37236586)
- [Cadmium Chloride results in increased abundance of Cadmium] which results in increased expression of GCSH mRNA (PMID 28111341)
- [Cadmium Chloride results in increased abundance of Cadmium] which results in increased expression of GDA mRNA (PMID 37236586, 37325564)
- [Cadmium Chloride results in increased abundance of Cadmium] which results in increased expression of GDAP10 mRNA (PMID 37236586)
- [Cadmium Chloride results in increased abundance of Cadmium] which results in decreased expression of GDF6 mRNA (PMID 37236586)
- [Cadmium Chloride results in increased abundance of Cadmium] which results in increased expression of GDI2 mRNA (PMID 37325564)
- [Cadmium Chloride results in increased abundance of Cadmium] which results in decreased expression of GDPD3 mRNA (PMID 37236586)
- [Cadmium Chloride results in increased abundance of Cadmium] which results in decreased expression of GEM mRNA (PMID 37236586)
- [Cadmium Chloride results in increased abundance of Cadmium] which results in increased expression of GEMIN2 mRNA (PMID 37236586)
- [Cadmium Chloride results in increased abundance of Cadmium] which results in decreased expression of GEMIN5 mRNA (PMID 28111341)
- [Cadmium Chloride results in increased abundance of Cadmium] which results in decreased expression of GEN1 mRNA (PMID 37236586)
- [Cadmium Chloride results in increased abundance of Cadmium] which results in decreased expression of GFRA1 mRNA (PMID 37236586)
- [Cadmium Chloride results in increased abundance of Cadmium] which results in increased expression of GFRA1 mRNA (PMID 28111341)
- [Cadmium Chloride results in increased abundance of Cadmium] which results in decreased expression of GGA2 mRNA (PMID 37236586)
- [Cadmium Chloride results in increased abundance of Cadmium] which results in decreased expression of GGA3 mRNA (PMID 37236586)
- [Cadmium Chloride results in increased abundance of Cadmium] which results in increased expression of GGACT mRNA (PMID 37236586)
- [Cadmium Chloride results in increased abundance of Cadmium] which results in decreased expression of GGCX mRNA (PMID 37325564)
- [Cadmium Chloride results in increased abundance of Cadmium] which results in increased expression of GGNBP1 mRNA (PMID 37236586)
- [Cadmium Chloride results in increased abundance of Cadmium] which results in decreased expression of GGT1 mRNA (PMID 37325564)
- [Cadmium Chloride results in increased abundance of Cadmium] which results in increased expression of GHR mRNA (PMID 37236586)
- [Cadmium Chloride results in increased abundance of Cadmium] which results in decreased expression of GIGYF1 mRNA (PMID 37325564)
- [Cadmium Chloride results in increased abundance of Cadmium] which results in increased expression of GIMAP1 mRNA (PMID 37236586)
- [Cadmium Chloride results in increased abundance of Cadmium] which results in decreased expression of GIN1 mRNA (PMID 37236586)
- [Cadmium Chloride results in increased abundance of Cadmium] which results in decreased expression of GINS1 mRNA (PMID 37236586)
- [Cadmium Chloride results in increased abundance of Cadmium] which results in decreased expression of GIT2 mRNA (PMID 37236586)
- [Methylnitronitrosoguanidine co-treated with Cadmium Chloride] results in decreased expression of GJA1 mRNA (PMID 19840844)
- [Cadmium Chloride results in increased abundance of Cadmium] which affects the expression of GJA4 mRNA (PMID 37236586)
- [Cadmium Chloride results in increased abundance of Cadmium] which results in increased expression of GJA4 mRNA (PMID 37325564)
- [Cadmium Chloride results in increased abundance of Cadmium] which results in increased expression of GJB1 mRNA (PMID 37236586)
- [Cadmium Chloride results in increased abundance of Cadmium] which results in increased expression of GJB3 mRNA (PMID 37325564)
- [Cadmium Chloride results in increased abundance of Cadmium] which results in decreased expression of GJC3 mRNA (PMID 37236586)
- [Cadmium Chloride results in increased abundance of Cadmium] which results in decreased expression of GKN1 mRNA (PMID 37325564)
- [Cadmium Chloride results in increased abundance of Cadmium] which results in increased expression of GLB1L mRNA (PMID 37236586)
- [Cadmium Chloride results in increased abundance of Cadmium] which results in decreased expression of GLDC mRNA (PMID 37236586)
- [Cadmium Chloride results in increased abundance of Cadmium] which results in increased expression of GLIS2 mRNA (PMID 37236586)
- [Cadmium Chloride results in increased abundance of Cadmium] which results in increased expression of GLOD4 mRNA (PMID 37236586)
- [Cadmium Chloride results in increased abundance of Cadmium] which results in decreased expression of GLRX2 mRNA (PMID 28111341)
- [Cadmium Chloride results in increased abundance of Cadmium] which results in decreased expression of GLS mRNA (PMID 37236586)
- [Cadmium Chloride results in increased abundance of Cadmium] which results in decreased expression of GLS2 mRNA (PMID 37236586)
- [Cadmium Chloride results in increased abundance of Cadmium] which results in increased expression of GLTPD2 mRNA (PMID 37236586)
- [Cadmium Chloride results in increased abundance of Cadmium] which results in increased expression of GLYAT mRNA (PMID 37236586)
- [Cadmium Chloride results in increased abundance of Cadmium] which results in increased expression of GMDS mRNA (PMID 37236586)
- [Cadmium Chloride results in increased abundance of Cadmium] which results in decreased expression of GMEB1 mRNA (PMID 37236586)
- [Cadmium Chloride results in increased abundance of Cadmium] which results in increased expression of GMFB mRNA (PMID 37236586)
- MT3 affects the reaction [Cadmium Chloride affects the expression of GMFB mRNA] (PMID 20371981)
- [Cadmium Chloride results in increased abundance of Cadmium] which affects the expression of GMPPA mRNA (PMID 37236586)
- [Cadmium Chloride results in increased abundance of Cadmium] which results in increased expression of GMPR2 mRNA (PMID 37236586)
- [Cadmium Chloride results in increased abundance of Cadmium] which results in decreased expression of GNA13 mRNA (PMID 37236586)
- [Cadmium Chloride results in increased abundance of Cadmium] which results in increased expression of GNAI1 mRNA (PMID 38382403)
- [Cadmium Chloride results in increased abundance of Cadmium] which results in increased expression of GNAI2 mRNA (PMID 37236586)
- [Cadmium Chloride results in increased abundance of Cadmium] which affects the expression of GNAL mRNA (PMID 28111341)
- [Cadmium Chloride results in increased abundance of Cadmium] which results in increased expression of GNG10 mRNA (PMID 37236586)
- [Cadmium Chloride results in increased abundance of Cadmium] which results in decreased expression of GNL2 mRNA (PMID 37236586)
- [Cadmium Chloride results in increased abundance of Cadmium] which results in increased expression of GNPAT mRNA (PMID 37236586)
- [Cadmium Chloride results in increased abundance of Cadmium] which results in increased expression of GNPDA1 mRNA (PMID 37236586)
- [Cadmium Chloride results in increased abundance of Cadmium] which results in increased expression of GNPNAT1 mRNA (PMID 37236586)
- [Cadmium Chloride results in increased abundance of Cadmium] which results in increased expression of GNPTG mRNA (PMID 37236586)
- cyanidin-3-O-beta-glucopyranoside inhibits the reaction [Cadmium Chloride results in increased expression of GNRH1 mRNA] (PMID 31014900)
- [Cadmium Chloride results in increased abundance of Cadmium] which results in decreased expression of GOLGA3 mRNA (PMID 37236586)
- [Cadmium Chloride results in increased abundance of Cadmium] which results in decreased expression of GOLGA4 mRNA (PMID 37236586)
- [Cadmium Chloride results in increased abundance of Cadmium] which results in decreased expression of GOLGB1 mRNA (PMID 37236586)
- [Cadmium Chloride results in increased abundance of Cadmium] which affects the expression of GOLM2 mRNA (PMID 28111341)
- [Cadmium Chloride results in increased abundance of Cadmium] which results in decreased expression of GOLPH3L mRNA (PMID 37236586)
- [Cadmium Chloride results in increased abundance of Cadmium] which results in increased expression of GON4L mRNA (PMID 28111341)
- Acetylcysteine inhibits the reaction [Cadmium Chloride results in increased secretion of GOT1 protein] (PMID 38241915)
- baicalin promotes the reaction [Acetylcysteine inhibits the reaction [Cadmium Chloride results in increased secretion of GOT1 protein]] (PMID 38241915)
- [Cadmium Chloride results in increased abundance of Cadmium] which results in decreased expression of GOT1 mRNA (PMID 37236586)
- [sodium arsenite co-treated with Cadmium Chloride co-treated with lead nitrate co-treated with Mercuric Chloride co-treated with chromium trioxide co-treated with chromium trioxide co-treated with manganese chloride co-treated with ferric chloride] results in increased expression of GOT1 protein (PMID 39414706)
- [Cadmium Chloride results in increased abundance of Cadmium] which results in increased expression of GOT2 mRNA (PMID 37236586)
- [Cadmium Chloride results in increased abundance of Cadmium] which results in increased oxidation of GOT2 protein (PMID 30529385)
- [Cadmium Chloride results in increased abundance of Cadmium] which results in decreased expression of GP2 mRNA (PMID 37236586)
- [Cadmium Chloride results in increased abundance of Cadmium] which results in decreased expression of GPALPP1 mRNA (PMID 37236586)
- [Cadmium Chloride results in increased abundance of Cadmium] which results in increased expression of GPANK1 mRNA (PMID 37236586)
- [Cadmium Chloride results in increased abundance of Cadmium] which results in decreased expression of GPAT3 mRNA (PMID 37236586)
- [Cadmium Chloride results in increased abundance of Cadmium] which results in increased expression of GPAT4 mRNA (PMID 28111341)
- [Cadmium Chloride results in increased abundance of Cadmium] which results in decreased expression of GPATCH2 mRNA (PMID 37236586)
- [Cadmium Chloride results in increased abundance of Cadmium] which results in decreased expression of GPATCH2L mRNA (PMID 37236586)
- [Cadmium Chloride results in increased abundance of Cadmium] which affects the expression of GPBP1 mRNA (PMID 28111341)
- [Cadmium Chloride results in increased abundance of Cadmium] which results in increased expression of GPBP1 mRNA (PMID 37325564)
- [Cadmium Chloride results in increased abundance of Cadmium] which results in increased expression of GPC2 mRNA (PMID 28111341)
- [Methylnitronitrosoguanidine co-treated with Cadmium Chloride] results in decreased expression of GPC4 mRNA (PMID 19840844)
- [Cadmium Chloride results in increased abundance of Cadmium] which affects the expression of GPCPD1 mRNA (PMID 37236586)
- [Cadmium Chloride results in increased abundance of Cadmium] which results in increased expression of GPCPD1 mRNA (PMID 37236586)
- [Cadmium Chloride results in increased abundance of Cadmium] which results in increased expression of GPHN mRNA (PMID 37236586)
- [Cadmium Chloride results in increased abundance of Cadmium] which results in decreased expression of GPR1 mRNA (PMID 37325564)
- [Cadmium Chloride results in increased abundance of Cadmium] which results in decreased expression of GPR108 mRNA (PMID 37236586)
- [Cadmium Chloride results in increased abundance of Cadmium] which results in increased expression of GPR137B-PS mRNA (PMID 37236586)
- [Cadmium Chloride results in increased abundance of Cadmium] which affects the expression of GPR146 mRNA (PMID 28111341)
- [Cadmium Chloride results in increased abundance of Cadmium] which results in increased expression of GPR146 mRNA (PMID 37236586)
- [Cadmium Chloride results in increased abundance of Cadmium] which results in increased expression of GPR157 mRNA (PMID 37236586)
- [Cadmium Chloride results in increased abundance of Cadmium] which results in increased expression of GPR160 mRNA (PMID 28111341)
- [Cadmium Chloride results in increased abundance of Cadmium] which results in increased expression of GPR21 mRNA (PMID 37236586)
- [Cadmium Chloride results in increased abundance of Cadmium] which affects the expression of GPR35 mRNA (PMID 28111341)
- [Cadmium Chloride results in increased abundance of Cadmium] which results in decreased expression of GPR35 mRNA (PMID 37325564)
- [Cadmium Chloride results in increased abundance of Cadmium] which results in increased expression of GPR39 mRNA (PMID 37236586)
- [Cadmium Chloride results in increased abundance of Cadmium] which results in increased expression of GPR89 mRNA (PMID 37236586)
- [Cadmium Chloride results in increased abundance of Cadmium] which results in increased expression of GPRC5C mRNA (PMID 37236586)
- [Cadmium Chloride results in increased abundance of Cadmium] which results in increased expression of GPRIN3 mRNA (PMID 37236586)
- [Cadmium Chloride results in increased abundance of Cadmium] which results in increased expression of GPSM2 mRNA (PMID 37236586)
- [Acetylcysteine co-treated with baicalin] inhibits the reaction [Cadmium Chloride results in increased secretion of GPT protein] (PMID 38241915)
- [Cadmium Chloride results in increased abundance of Cadmium] which results in increased activity of GPT protein (PMID 33359024)
- [NFE2L2 protein affects the susceptibility to [Cadmium Chloride results in increased abundance of Cadmium]] which affects the activity of GPT protein (PMID 31166132)
- [sodium arsenite co-treated with Cadmium Chloride co-treated with lead nitrate co-treated with Mercuric Chloride co-treated with chromium trioxide co-treated with chromium trioxide co-treated with manganese chloride co-treated with ferric chloride] results in increased expression of GPT protein (PMID 39414706)
- [Cadmium Chloride results in increased abundance of Cadmium] which results in increased expression of GPX1 mRNA (PMID 37236586)
- Curcumin inhibits the reaction [Cadmium Chloride results in decreased expression of GPX1 mRNA] (PMID 31650475)
- Curcumin inhibits the reaction [Cadmium Chloride results in decreased expression of GPX1 protein] (PMID 31650475)
- [Cadmium Chloride results in increased abundance of Cadmium] which results in increased expression of GPX4 mRNA (PMID 37236586)
- [Cadmium Chloride results in increased abundance of Cadmium] which results in increased expression of GRAMD1A mRNA (PMID 37236586)
- [Cadmium Chloride results in increased abundance of Cadmium] which results in increased expression of GRAMD1C mRNA (PMID 37325564)
- [Cadmium Chloride results in increased abundance of Cadmium] which results in decreased expression of GRAMD4 mRNA (PMID 37236586)
- [Cadmium Chloride results in increased abundance of Cadmium] which results in decreased expression of GRB10 mRNA (PMID 37236586)
- [Cadmium Chloride results in increased abundance of Cadmium] which results in increased expression of GRB10 mRNA (PMID 36200916)
- [Cadmium Chloride results in increased abundance of Cadmium] which results in decreased expression of GRB14 mRNA (PMID 37236586)
- [Cadmium Chloride results in increased abundance of Cadmium] which results in increased expression of GRB7 mRNA (PMID 37236586)
- [Cadmium Chloride results in increased abundance of Cadmium] which results in decreased expression of GRCC10 mRNA (PMID 37236586)
- [Cadmium Chloride results in increased abundance of Cadmium] which results in decreased expression of GRIA3 mRNA (PMID 37236586)
- [Cadmium Chloride results in increased abundance of Cadmium] which results in increased expression of GRIK5 mRNA (PMID 37236586)
- [Cadmium Chloride results in increased abundance of Cadmium] which results in decreased expression of GRIN3A mRNA (PMID 28111341)
